Regulator: STK3 (serine/threonine kinase 3)
Species: Homo sapiens
Database: CollecTRI2
Regulator class: candidate transcription cofactor
Content: signed links from curated resources and from text mining of abstracts (ExTRI2); counts in brackets are statements of an increase or a decrease

Activated targets (9):
- ARAF (A-Raf proto-oncogene, serine/threonine kinase): ExTRI2; PMID 20145135
- ESR1 (estrogen receptor 1): ExTRI2 (2 up, 1 down); PMID 21104395, 33007383
- FAS (Fas cell surface death receptor): ExTRI2; PMID 19014919
- ITGB4 (integrin subunit beta 4): ExTRI2; PMID 31212215
- LATS1 (large tumor suppressor kinase 1): ExTRI2 (2 up, 0 down); PMID 15688006, 34522004
- LATS2 (large tumor suppressor kinase 2): ExTRI2 (3 up, 0 down); PMID 20212043, 21832154
- PPARG (peroxisome proliferator activated receptor gamma): ExTRI2; PMID 22292086
- PPP2CA (protein phosphatase 2 catalytic subunit alpha): ExTRI2 (2 up, 0 down); PMID 20212043
- STK38 (serine/threonine kinase 38): ExTRI2 (5 up, 0 down); PMID 18362890, 19327996

Repressed targets (5):
- AKT1 (AKT serine/threonine kinase 1): ExTRI2; PMID 17932490
- BID (BH3 interacting domain death agonist): ExTRI2; PMID 19014919
- CCL2 (C-C motif chemokine ligand 2): ExTRI2; PMID 28866620
- RAF1 (Raf-1 proto-oncogene, serine/threonine kinase): ExTRI2; PMID 20212043
- YAP1 (Yes1 associated transcriptional regulator): ExTRI2 (0 up, 5 down); PMID 37345153, 34450249, 28866620, 37905571, 28504812

Targets with no sign in the literature, given a positive sign by the database's default rules (8):
- BRCA2 (BRCA2 DNA repair associated): ExTRI2; PMID 25927241
- CDK2 (cyclin dependent kinase 2): ExTRI2; PMID 25927241
- MAP1LC3A (microtubule associated protein 1 light chain 3 alpha): ExTRI2; PMID 25996575, 25544559
- MIEF1 (mitochondrial elongation factor 1): ExTRI2; PMID 36126724
- MOB1A (MOB kinase activator 1A): ExTRI2; PMID 18362890, 18328708
- MOB1B (MOB kinase activator 1B): ExTRI2; PMID 19919647, 18328708
- PLK1 (polo like kinase 1): ExTRI2; PMID 21723128
- STAT3 (signal transducer and activator of transcription 3): ExTRI2; PMID 35722967
